Candidate Homo sapiens genes, from OCR of the figure and alias matching: MAPK11, MAPK14, MAPK3, MAPK13, MMP1, FOXO3, FOXO6, FOXO1, RELA, MAPK12, MAPK8, RXRB, RXRG, NFKB1, RXRA, MAPK1, FOXO4, MAPK9, MAPK10, RELB, NFKB2, REL

Caption: PUVA exposure induced intracellular generation of ROS, alteration of mitochondria function, activation of antioxidant stress response and MAPK phosphorylation pathway, dysregulation of membrane lipid metabolism, DNA-oxidative damage and altered expression of cell cycle regulators. PPARγ modulation by Octa may counteract PUVA-induced senescence-like phenotype. Moreover, Octa ability to reduce phospholipid oxidation and oxysterol generation contributes to the reduction of PUVA-induced inflammatory response and redox imbalance.
Paper: Modulation of PPARγ Provides New Insights in a Stress Induced Premature Senescence Model. Stefania Briganti, et al. PLoS One. 2014;9(8):e104045. PMC4125176, F10
Pathway figure: PPARG Provides New Insights in a Stress Induced Premature Senescence Model
